Organism: Citrus limon (Lemon) (Citrus medica var. limon)

Member: Gamma-terpinene synthase, chloroplastic, UniProt Q8L5K4, EC 4.2.3.114
  (2E)-geranyl diphosphate = gamma-terpinene + diphosphate [RHEA:32559] PMID:12084056
  Cofactors: Mn(2+), Mg(2+)
  Regulation: Inhibited by 100 mM KCl.
  Location: Plastid, chloroplast
  Function: Monoterpene synthase which catalyzes the conversion of geranyl diphosphate to gamma-terpinene and the minor products limonene, alpha-pinene, beta-pinene, alpha-terpinolene, alpha-thujene, alpha-terpinene, myrcene and sabinene.

Pathway: terpenoid biosynthesis (secondary metabolite biosynthesis) in Citrus limon (Lemon) (Citrus medica var. limon).
